ATP synthase protein I
KEGG ortholog K02116
Symbol: atpI

Functional classification
* KEGG Orthology (KO) > Brite Hierarchies > Protein families: metabolism > Photosynthesis proteins
* Photosynthesis proteins > Photosystem and electron transport system > F-type ATPase [OT]

Genes in model organisms
* Arabidopsis thaliana (thale cress): AT2G31040
* Escherichia coli K-12 MG1655: atpI
* Bacillus subtilis subsp. subtilis 168: atpI
* Oryza sativa japonica (Japanese rice): 4325906
* Pseudomonas aeruginosa PAO1: atpI
* Synechocystis sp. PCC 6803: atp1

Cross-references
* COG: COG3312
* TC: 3.A.2.1

References
* Gay NJ. Construction and characterization of an Escherichia coli strain with a uncI mutation. J Bacteriol 158:820-5 (1984) PMID:6327640
